MNXR206252: reaction in the MetaNetX namespace

Reaction: 1-Eicosenoylglycerophosphocholine (Delta 11) ,Sn1-Lpc (20:1) [side 1] + H(+) [side 2] + ADP [side 2] + phosphate [side 2] = 1-Eicosenoylglycerophosphocholine (Delta 11) ,Sn1-Lpc (20:1) [side 2] + ATP [side 2] + H2O [side 2]
Mass and charge balanced. Transport between compartments.
Compounds:
- 1-Eicosenoylglycerophosphocholine (Delta 11) ,Sn1-Lpc (20:1) (MNXM1560707; vmhM:pcholn201_hs), C28H57NO7P, charge 1, SMILES CCCCCCCCC=CCCCCCCCCCC(=O)OCC(O)COP(=O)(O)OCC[N+](C)(C)C
- H(+) (MNXM1; mnx:PROTON), H, charge 1, SMILES [H+]
- ADP (MNXM40333; chebi:456216), C10H12N5O10P2, charge -3, SMILES NC1=NC=NC2=C1N=CN2[C@@H]1O[C@H](COP(=O)([O-])OP(=O)([O-])[O-])[C@@H](O)[C@H]1O
- phosphate (MNXM9; chebi:43474), HO4P, charge -2, SMILES [H]OP(=O)([O-])[O-]
- ATP (MNXM3; chebi:30616), C10H12N5O13P3, charge -4, SMILES NC1=NC=NC2=C1N=CN2[C@@H]1O[C@H](COP(=O)([O-])OP(=O)([O-])OP(=O)([O-])[O-])[C@@H](O)[C@H]1O
- H2O (WATER; mnx:WATER), H2O, charge 0, SMILES [H]O[H]

The same reaction in each source database:
- VMH PCHOLN201_HSABCt: Water [cytosol] + ATP [cytosol] + 1-Eicosenoylglycerophosphocholine (Delta 11) ,Sn1-Lpc (20:1) [cytosol] => h [cytosol] + ADP [cytosol] + hydrogenphosphate [cytosol] + 1-Eicosenoylglycerophosphocholine (Delta 11) ,Sn1-Lpc (20:1) [extracellular]
